EC 1.12.99.6, hydrogenase (acceptor) (SABIO-RK enzyme)
Other names: hydrogen:acceptor oxidoreductase; H2 producing hydrogenase[ambiguous]; hydrogen-lyase[ambiguous]; hydrogenlyase[ambiguous]; uptake hydrogenase[ambiguous]; hydrogen:(acceptor) oxidoreductase
Class: Oxidoreductases > Acting on hydrogen as donor > With other acceptors

Reactions measured:
- 2 H+ + 2 e- <-> Hydrogen